CD70 turns on NK cells to attack lymphoma
CD70 turns on NK cells to attack lymphoma. Todd A. Fehniger. Blood. 2017 Jul 20;130(3):238-239. PMC5520476

CD70 signaling enhances NK-cell antilymphoma responses. CD70 is triggered by CD27 expressed on lymphoma cells (1), resulting in CD70-transduced phosphatidylinositol 3-kinase (PI3K)/Akt pathway, resulting NK-cell activation (2). This interaction results in NK cell activation and multiple functional effects (3), which contribute to the protection of the host against lymphoma (4).

Possible Homo sapiens genes, matched automatically to the figure's text: PIK3R6, PIK3R5, PIK3CD, PIK3R4, AKT3, RTEL1, CD70, AKT2, PIK3CG, PIK3CA, PIK3CB, PIK3R3, AKT1, CD27
